Arf6 trafficking events
Signed pathway graph from NCI-PID. Organism: Homo sapiens.

ARF6/GTP activates or gives rise to (+) Exocyst; AP-2 adaptor complex; PIP5K1C; ASAP2/amphiphysin II; VAMP3; TSHR; PLD1-2; NME1; Integrin beta 1-Integrin alpha; CPE
ARF6/GTP promotes (+) receptor recycling (process); positive regulation of endocytosis (process); clathrin-independent pinocytosis (process)
Integrin beta 1-Integrin alpha promotes (+) receptor recycling (process)
Integrin beta 1-Integrin alpha suppresses (-) cell adhesion mediated by integrin (process)
NME1 activates or gives rise to (+) Dynamin 2/GTP
clathrin-independent pinocytosis activates or gives rise to (+) Receptors internalized by ARF6 CIE
VAMP3 promotes (+) positive regulation of phagocytosis (process)
ASAP2/amphiphysin II suppresses (-) endocytosis (process)
Exocyst promotes (+) substrate adhesion-dependent cell spreading (process)
CTNNA1 is released or formed from E-cadherin/Ca2+/beta catenin/alpha catenin/p120 catenin
CTNND1 is released or formed from E-cadherin/Ca2+/beta catenin/alpha catenin/p120 catenin
Ca2+ is released or formed from E-cadherin/Ca2+/beta catenin/alpha catenin/p120 catenin
Ca2+ activates or gives rise to (+) PIP5K1C
ARF6/GDP activates or gives rise to (+) Receptors internalized by ARF6 CIE; CLTC
Dynamin 2/GDP activates or gives rise to (+) GDP; Dynamin 2/GTP
GTP activates or gives rise to (+) GDP; Dynamin 2/GTP
E-cadherin/beta catenin is a complex of Dynamin 2/GTP, E-cadherin/Ca2+/beta catenin/alpha catenin/p120 catenin
E-cadherin/beta catenin suppresses (-) regulation of calcium-dependent cell-cell adhesion (process)
Phosphatidylcholine activates or gives rise to (+) Choline; Phosphatidic acid
ARF6/GTP/ARF6/GTP/JIP4/Dynactin Complex is a complex of Dynactin Complex, SPAG9, ARF6/GTP
EDNRB promotes (+) positive regulation of endocytosis (process)
IL2RA promotes (+) endocytosis (process)
JIP4/KLC1 is a complex of ARF6/GTP/ARF6/GTP/JIP4/Dynactin Complex, KLC1, SPAG9
ARF6/GTP/JIP3 is a complex of MAPK8IP3, ARF6/GTP
PI-4-P activates or gives rise to (+) PI-4-5-P2
RALA/GTP activates or gives rise to (+) PLD1-2
SCAMP2 activates or gives rise to (+) PLD1-2
growth hormone secretagogue receptor activity activates or gives rise to (+) PLD1-2
PLD1-2 activates or gives rise to (+) Phosphatidic acid; ACAP1
PLD1-2 promotes (+) calcium ion-dependent exocytosis (process); membrane fusion (process)
Phosphatidic acid activates or gives rise to (+) PIP5K1C; Receptors internalized by ARF6 CIE
PIP5K1C activates or gives rise to (+) PI-4-5-P2
PI-4-5-P2 activates or gives rise to (+) INS; CLTC; AP-2 adaptor complex
PI-4-5-P2 promotes (+) calcium ion-dependent exocytosis (process)
AP-2 adaptor complex promotes (+) clathrin coat assembly (process)
CLTC promotes (+) clathrin coat assembly (process)
clathrin coat assembly activates or gives rise to (+) AVPR2; ADRB2
membrane depolarization activates or gives rise to (+) INS
GLUT4/clathrin heavy chain/ACAP1 is a complex of ARF6/GTP, insulin receptor binding, SLC2A4, CLTC, ACAP1
SLC2A4 is released or formed from GLUT4/clathrin heavy chain/ACAP1
clathrin heavy chain/ACAP1 is a complex of GLUT4/clathrin heavy chain/ACAP1

Genes (22): ACAP1, ADRB2, ARF6, ASAP2, AVPR2, CLTC, CPE, CTNNA1, CTNND1, EDNRB, IL2RA, INS, KLC1, MAPK8IP3, NME1, PIP5K1C, RALA, SCAMP2, SLC2A4, SPAG9, TSHR, VAMP3